A biosynthetic gene cluster
Organism: Streptomyces albus subsp. chlorinus (NCBI taxon 337066)
Biosynthetic class: other
Locus: MH924838.1
Annotation: completeness unknown, quality questionable.

Genes, in cluster order
- orf-04 (AYV61398.1): hypothetical protein
- orf-03 (AYV61399.1): hypothetical protein
- orf-02 (AYV61400.1): hypothetical protein
- orf-01 (AYV61401.1): hypothetical protein
- nybA (AYV61402.1): 3-carboxy-ciscis-muconate cycloisomerase. predicted role: biosynthetic, additional
- nybB (AYV61403.1): FAD-binding protein
- nybC (AYV61404.1): NADPH:quinone reductase. predicted role: biosynthetic, additional; domain order PKS_ER
- nybD (AYV61405.1): anthranilate synthase. predicted role: biosynthetic, additional
- nybE (AYV61406.1): isochorismatase. predicted role: biosynthetic, additional
- nybF (AYV61407.1): DAHP synthase
- nybG (AYV61408.1): hypothetical protein
- nybH (AYV61409.1): vicinal oxygen chelate protein
- nybI (AYV61410.1): NAD\(P\)H:dehydrogenase
- nybJ (AYV61411.1): hypothetical protein
- nybK (AYV61412.1): N-acetyltransferase
- nybL (AYV61413.1): amidohydrolase
- nybM (AYV61414.1): acetoacetyl-CoA synthase. predicted role: biosynthetic, additional; domains fabH
- nybN (AYV61415.1): aromatase/cyclase. domain order Polyketide_cyc2
- nybO (AYV61416.1): long-chain acyl-CoA synthetase. predicted role: biosynthetic, additional; domain order AMP-binding
- nybP (AYV61417.1): salicylate hydroxylase. predicted role: other
- nybQ (AYV61418.1): hypothetical protein
- nybR (AYV61419.1): NAD-dependent epimerase
- nybS (AYV61420.1): SAM-dependent methyltransferase. predicted role: biosynthetic, additional
- nybT (AYV61421.1): isopenicillin N synthase family oxygenase. predicted role: biosynthetic, additional; domains 2OG-FeII_Oxy
- nybU (AYV61422.1): isopenicillin N synthase family oxygenase. predicted role: biosynthetic, additional; domains 2OG-FeII_Oxy
- nybV (AYV61423.1): MFS transporter. predicted role: transport
- nybW (AYV61424.1): transcriptional regulator. predicted role: regulatory

References: PMID 30400361

This cluster makes nybomycin (MIBiG BGC0001965).

Compounds
- nybomycin: C16H14N2O4, 298.0954 Da; SMILES CC1=CC(=O)N2COC3=C2C1=CC4=C3N(C(=O)C=C4CO)C; bioactivity: antibacterial, antiviral; database ids pubchem:169159